SynGO synapse annotation of Gria2
Organism: Rattus norvegicus
Type: Gene Ontology causal activity model
Rationale: Immuno EM of presynaptic AMPA receptor subunit 2 in HC neurons. Experimental description: Perfusion fixation: For electron microscopy, the rats (n = 3) were deeply anesthetized with Equithesin (0.4 ml/100 g body weight) followed by intracardiac perfusion with 10-15s flush of 4% Dextran-T70 in sodium phosphate buffer (pH 7.4) followed by a mixture of 4% FA and 0.1% GA in the same buffer. Small (0.5 0.5 mm) blocks from CA1 were freeze substituted, sectioned, and immunolabeled as described previously (Mathiisen et al., 2006). For double immuno- gold labeling, the sections were first incubated with rabbit polyclonal anti-PICK1 followed by goat anti-rabbit coupled to 20-nm colloidal gold. The sections were exposed to formaldehyde vapor at 80 C for 1 h and thereafter incu- bated with rabbit polyclonal anti-GluA2, followed by goat anti-rabbit coupled to 10-nm colloidal gold. The sections C. Haglerød et al. / Neuroscience 344 (2017) 102-112 103 104 C. Haglerød et al. / Neuroscience 344 (2017) 102-112 were examined with a Fei Tecnai 12 electron microscope at 60 kV. For bright field light microscopy the rats were perfused as above, but glutaraldehyde was omitted from the fixative. Vibratome sections were cut from whole brain tissue. Electron microscopy quantification and statistical an- alysis. Electron micrographs of asymmetric structurally defined synapses were obtained randomly from the middle layer of the stratum radiatum in the CA1 region of the hippocampus (Schaffer collateral synapses). Images of 60 synapses from each animal were selected for analysis; each showed intact plasma membranes, presynaptic vesicles and a clear synaptic cleft. GluA2 immunolabeling was quantified as number of gold particles/lm (linear density) of membrane length or as number of gold particles/lm2 (area density) for regions of interests in the intracellular compartment in asymmetric synapses.
Gene products: Gria2

Annotated activities:
1. activity of Gria2 [electron microscopy, immunodetection assay: PMID 28057533]
   occurs in: presynaptic active zone membrane (part of Schaffer collateral - CA1 synapse) [PMID 28057533]